Possible Homo sapiens genes, matched automatically to the figure's text: SMAD4, MDM2, CDC20, BUB3, BUB1, PCNA, CDK6, CDK4, CDK7, DBF4, ORC3, IGF1, INS, PGR, LAT, MYT1, BAD, REC8, STAG3

Caption: The Cell cycle (A) and Oocyte meiosis pathways (B)(in Danio rerio, retrieved from the KEGG database) are presented as examples of the results obtained in the pathway overrepresentation analysis made in this study. The red stars represent the DEGs in our results.
Paper: Adaptation of a Bioinformatics Microarray Analysis Workflow for a Toxicogenomic Study in Rainbow Trout. Sophie Depiereux, et al. PLoS One. 2015;10(7):e0128598. PMC4506078, Fig 4
Pathway figure: Adaptation of a Bioinformatics Microarray Analysis Workflow for a Toxicogenomic Study in Rainbow Trout
